# ATR-HDAC2-CHD4 complex

Organism: Homo sapiens
Source: CORUM
Purification: coimmunoprecipitation; mass spectrometry studies of complexes
Reference: PMID 10545197

Other members of the NRD complex HDAC1, MTA-1, and MTA-2 are also detectable in ATR immunoprecipitates.

Subunits (3):
- ATR (ATR checkpoint kinase): Serine/threonine-protein kinase ATR
- CHD4 (chromodomain helicase DNA binding protein 4): Chromodomain-helicase-DNA-binding protein 4
- HDAC2 (histone deacetylase 2): Histone deacetylase 2

Functions: cell cycle checkpoint signaling; nucleus; DNA topological change; protein acetylation; protein deacetylation; DNA damage response; chromosome organization
